Caption: Impaired glucose metabolism across proteinopathies. Tau, TDP-43, FUS, and FTD-UPS affect various steps of glucose metabolism in neurons and glia, thus impairing the ANLS. The pink cell represents a astrocyte and the light green cell a neuron. HK, hexokinase; PDHK4, pyruvate dehydrogenase kinase 4; LDH, lactate dehydrogenase; MCT, monocarboxylate transporter; PDH, pyruvate dehydrogenase; TCAC, tricarboxylic acid cycle; PFKFB3, 6-phosphofructo-2-kinase/fructose-2,6-biphosphatase 3; PPP, pentose phosphate pathway; AcetylCoA, Acetyl coenzyme A. Created with: BioRender.com.
Paper: Frontotemporal Dementia and Glucose Metabolism. Liam Rodney Garrett, et al. Front Neurosci. 2022;16:812222. PMC8906510, F3
Pathway figure: Frontotemporal Dementia and Glucose Metabolism
